Relations of Homo sapiens PARP12 in HumanCyc, through Pathway Commons
These relations were computed from reaction records, so a cited paper may support only one of the underlying steps.

PARP12 catalyses a step that precedes the step catalysed by NAMPT [PMID 16783377]; NNMT.
PARP12 controls production of nicotinamide.